SLC1A3 (solute carrier family 1 (glial high affinity glutamate transporter), member 3)
Signalling relations curated in SPIKE. Organism: Homo sapiens.

Interacts with: TNFRSF1B (Y2H) [PMID 14743216, 17145710]